Organism: Homo sapiens
EC: 3.1.30.-
Location: Mitochondrion
General function: Involved in nucleic acid binding
Specific function: Cleaves DNA at double-stranded (DG)n.(DC)n and at single-stranded (DC)n tracts. In addition to deoxyribonuclease activities, also has ribonuclease (RNase) and RNase H activities. Capable of generating the RNA primers required by DNA polymerase gamma to initiate replication of mitochondrial DNA
Domains: Endonuclease_NS (PF01223)

Associated metabolites:
Magnesium; Manganese

Gene Ontology:
Function: cation binding; nucleic acid binding; ion binding; metal ion binding; binding; catalytic activity; hydrolase activity

References:
PMID 15489334, PMID 15164053, PMID 7789991

Protein: Endonuclease G, mitochondrial (gene ENDOG, UniProt Q14249, HMDBP08774, locus 9q34.1); also called Endo G